AKR1C2
Organism: Homo sapiens
Identifier: P52895
Protein name: Aldo-keto reductase family 1 member C2

Regulation collected from pathway and interaction resources:
1. Signalling regulators without a cited paper, each activates AKR1C2: BAG4 [Cui2007, Wang]
2. NFE2 (Transcription factor NF-E2 45 kDa subunit) induces transcription of AKR1C2 [HTRI, HTRIdb, DoRothEA confidence D; PMID 16478829]
3. NFE2L2 (Nuclear factor erythroid 2-related factor 2) induces transcription of AKR1C2 [ExTRI, KEGG-MEDICUS, NTNU.Curated; PMID 16478829]
4. TWIST1 (Twist-related protein 1) induces transcription of AKR1C2 [SIGNOR, TRRUST, DoRothEA confidence D; PMID 19051271]
5. TWIST2 (Twist-related protein 2) induces transcription of AKR1C2 [SIGNOR, TRRUST, DoRothEA confidence D; PMID 19051271]
6. hsa-miR-193b-3p targets the mRNA of AKR1C2 [miRTarBase; PMID 21512034]
7. Binding partners, no direction known: AR [Cui2007, Wang]; HIP1 [Cui2007, Wang]; ID2 [Cui2007, Wang]; ID3 [Cui2007, Wang]; TRADD [Cui2007, Wang]; ZPR1 [Cui2007, Wang]

Intercellular roles and location: intracellular